Pathway figure: Hypothesis of how LRRC75A-AS1 functions in immune response is proposed on the base of our findings
Paper: LRRC75A antisense lncRNA1 knockout attenuates inflammatory responses of bovine mammary epithelial cells. Xixi Wang, et al. Int J Biol Sci. 2020;16(2):251-263. PMC6949150, F7
Text mining of the figure suggests these Homo sapiens genes: LRRC75A, NFKB1, NFKB2, REL, RELA, RELB

Caption: The hypothesis of how LRRC75A-AS1 functions in immune response is proposed on the base of our findings. Bacteria component, such as LPS, triggers the activation of NF-κB pathway, introducing large secretion of inflammatory factors, which collapsed the TJ structure resulting in more exposes of cell to bacteria and triggering more intensified inflammation (left). Simultaneously, LRRC75A-AS1 is downregulated, then LRRC75A was degraded because of losing the protection of base pairing with LRRC75A-AS1, leading to enhanced TJ and less antigen receptor on the surface of cell, and finally attenuating the activation of inflammation (right). Left part and right part of the mechanism contribute together to an appropriate and sound immune response of bovine mammary epithelial cells to the bacteria stimuli.
